Anchoring of the basal body to the plasma membrane

Organism: Homo sapiens
Source: Reactome R-HSA-5620912; GO: obsolete ciliary basal body-plasma membrane docking (GO:0097711)

Part of: Assembly of the 9+0 primary cilium

Cilium biogenesis is initiated by the docking of basal bodies, a centriole-derived organelle, to the plasma membrane (reviewed in Reiter et al, 2012). The centriole consists of a multiprotein core surrounded by a ring of nine microtubule triplets; the mother centriole additionally has 'distal' and 'subdistal appendages' that are critical for ciliogenesis (reviewed in Kim and Dynlacht, 2013; Firat-Karalar and Stearns, 2014; Bettencourt-Dias et al, 2011). Basal bodies initiate and anchor the extension of the axonemal microtubules and also associate with secretory vesicles which are thought to provide membrane components for the extension of the ciliary membrane (Sorokin, 1962; Sorokin, 1968; Bachmann-Gagescu et al, 2011; Tanos et al, 2013; reviewed in Ishikawa et al, 2011; Reiter et al, 2012). Basal bodies are attached to the plasma membrane through a proteinaceous network of transition fibers that form part of the 'transition zone' at the ciliary base. The transition zone acts as a selective barrier or ciliary pore, excluding vesicles and limiting the diffusion of proteins and lipids from the cytosol or plasma membrane (Deane et al, 2001; Craige et al, 2010; Garcia-Gonzalo et al, 2011; Ye et al, 2014; Joo et al, 2013; reviewed in Nachury et al, 2010; Hsiao et al, 2012; Reiter et al, 2012). In addition to the transition fibres, the transition zone also consists of the ciliary necklace (a row of protein particles at the ciliary membrane at the base of the cilium) and the Y-links (that connect the axonemal microtubules to the membrane at the ciliary necklace) (Williams et al, 2011; reviewed in Hsiao et al, 2012; Reiter et al, 2012).
Evidence (PubMed): 23747070, 21427764, 24469809, 20819941, 23348840, 21725307, 23530209, 23351793, 19575670, 25047614, 5661997, 21680046, 21422230, 22653444, 11676918, 13978319, 21816947

Steps, following the curated links (steps without a link are placed after those that make their inputs):

1. C2CD3 binds the mother centriole
C2 domain-containing protein 3 (C2CD3) is basal body-localized protein that is required for ciliogenesis and Hh signaling (Hoover et al, 2008; Balestra et al, 2013). C2CD3 is recruited to the centrosome in a pericentriolar material 1 protein (PCM1)- and microtubule-dependent manner and is required for the subsequent recruitment of the distal appendage proteins to the mother centriole (Tanos et al, 2013; Sillibourne et al, 2013; Ye et al, 2014; reviewed in Winey and O'Toole, 2014). The distal appendage proteins are thought to be a component of the transition fibres that anchor the basal body to the membrane at the base of the cilium and are themselves required for the recruitment of Tau-tubulin kinase 2 (TTBK2) and for docking ciliary vesicles to the mother centriole (Tanos et al, 2013; Wei et al, 2013; Joo et al, 2013; Schmidt et al, 2012; Sillibourne et al, 2013; Burke et al, 2014).
Centrosome + C2CD3 => mother centriole:C2CD3
Location: cytosol
Where:
  Centrosome = complex of ALMS1, Cep290, Cep57, SSNA1, NINL, DYNLL1, PCM1, CEP250, NEK2, PRKACA, TUBA1A, TUBB4A, DCTN3, TUBA4A, TUBG1, Cep152, OFD1, TUBB4B, FOP (CEP43), YWHAG, Cep192, Cep78, CDK5RAP2, SFI1, AKAP9, Cep72, CSNK1E, NDE1, CCP110, CPAP, Cep76, PCNT, Cep41, DYNC1I2, CSNK1D, SDCCAG8, Cep63, Cep131, NEDD1, Clasp1, CDK1, PLK4, PRKAR2B, ODF2, Cep135, CEP162, DCTN1-2, CETN2, PLK1, MAPRE1, CKAP5, YWHAE, TUBB, DCTN2, HSP90AA1(2-732), KIF24, HAUS complex, ACTR1A, DYNC1H1, CNTRL, PPP2R1A, IQCB1, CEP97, PAFAH1B1, Cep70
  HAUS complex = complex of HAUS5, HAUS6, HAUS1, HAUS3, HAUS8, HAUS2, HAUS4, HAUS7
  mother centriole:C2CD3 = complex of Centrosome, C2CD3
Evidence (PubMed): 23348840, 19940019, 23789104, 23530209, 23769972, 19004860, 25313408, 23253480, 24469809, 24231678, 25047611
Followed by: step 2

2. Centrosome:C2CD3 binds distal appendage proteins
C2CD3 and the centrosome component OFD1 are required for the recruitment of distal appendage proteins CEP164, CEP83/CCDC41, CEP89, FBF1 and SCLT1 to the mother centriole (Ye et al, 2014; Tang et al, 2013; Singla et al, 2010). Distal appendage proteins are believed to form part of the transition fibres that anchor the basal bodies to the actin rich cortex at the base of the emerging cilium, and are also required for the recruitment and binding of ciliary vesicles and intraflagellar transport (IFT) complexes (Tanos et al, 2013; Wei et al, 2013; Joo et al, 2010; Schmidt et al, 2012; Sillibourne et al, 2013; Ye et al, 2014; reviewed in Winey and O'Toole, 2014).
mother centriole:C2CD3 + SCLT1 + Cep164 + FBF1 + CEP89 + CEP83 => Centrosome:C2CD3:distal appendage proteins
Location: cytosol
Where:
  Centrosome:C2CD3:distal appendage proteins = complex of mother centriole:C2CD3, SCLT1, Cep164, FBF1, CEP89, CEP83
Evidence (PubMed): 23348840, 23530209, 23789104, 23253480, 20230748, 24469809, 24231678, 24089205, 25047611
Followed by: step 3

3. The distal appendage proteins recruit TTBK2
C2CD3 and the distal appendage protein CEP164 are required for the recruitment of the kinase Tau tubulin kinase 2 (TTBK2) to the centriole (Ye et al, 2014; Cajanek et al, 2014). TTBK2 recruitment promotes the release of CCP110, a negative regulator of ciliogenesis that caps the mother centriole (Goetz et al, 2012; Ye et al, 2014; Tsang et al, 2008; Spektor et al, 2007). CCP110 is initially recruited and/or stabilized at the mother centriole in a KIF24-dependent manner; KIF24, a kinesin-like protein, also restricts ciliogenesis through its microtubule depolymerizing activity (Kobayashi et al, 2011). In addition to promoting the release of CCP110, TTBK2 also plays a role in the recruitment of intraflagellar transport (IFT) proteins and in this way contributes to extension of the ciliary axoneme (Goetz et al, 2012; Ye et al, 2014). Mutations in TTBK2 disrupt ciliogenesis and are associated with the development of spinocerebellar ataxia (Houlden et al, 2007; Bouskila et al, 2011; reviewed in Jackson, 2012).
TTBK2 + Centrosome:C2CD3:distal appendage proteins => Centrosome:C2CD3:distal appendage proteins:TTBK2
Location: cytosol
Where:
  Centrosome:C2CD3:distal appendage proteins:TTBK2 = complex of TTBK2, Centrosome:C2CD3:distal appendage proteins
Evidence (PubMed): 21620453, 24982133, 23141531, 23141541, 18694559, 17719545, 24469809, 18037885, 21548880
Followed by: step 4

4. MARK4 binds ODF2 in the centriole
MARK4 (microtubule associated protein/microtubule affinity regulating kinase 4) was identified in a screen as a positive regulator of ciliogenesis (Kuhns et al, 2013). MARK4 interacts at the centriole with the subdistal appendage component ODF2 and this interaction is required to promote axonemal extension (Kuhns et al, 2013; reviewed in Kim and Dynlacht, 2013). Like Tau tubulin kinase 2 (TTBK2), MARK4 appears to have a role in promoting the dissociation of CCP110 and CEP97, uncapping the centriole and allowing axonemal extension to take place (Kuhns et al, 2013; Ye et al, 2014;; Goetz et al, 2012). Although this reaction shows that MARK4 is recruited to the centriole subsequent to TTBK2, the timing of the ODF2:MARK4 interaction is not known.
MARK4 + Centrosome:C2CD3:distal appendage proteins:TTBK2 => centrosome:C2CD2:distal appendage proteins:TTBK2:MARK4
Location: cytosol
Where:
  centrosome:C2CD2:distal appendage proteins:TTBK2:MARK4 = complex of MARK4, Centrosome:C2CD3:distal appendage proteins:TTBK2
Evidence (PubMed): 23400999, 23747070, 23141541, 24469809
Followed by: step 5

5. CP110 and CEP97 dissociate from the centriole
CCP110 is a negative regulator of ciliogenesis that caps the mother centriole. CCP110 may inhibit ciliogenesis in part by preventing the CEP290-dependent recruitment of RAB8A to the centrosome and cilia (Spektor et al, 2007; Tsang et al, 2008; reviewed in Tsang and Dynlacht, 2013). CCP110 and CEP97 also form a complex with the KIF24, a kinesin with centriolar microtubule depolymerizing activity that is required for the initial recruitment and/or stability of CCP110 at the centriole (Kobayashi et al, 2011). Recruitment of TTBK2 promotes the displacement of CCP110 and its binding partner CEP97. This results in the formation of a basal body and promotes recruitment of IFT complex members and allows axonemal extension to occur (Goetz et al, 2012; Ye et al, 2014; reviewed in Tsang and Dynlacht, 2013). Although the kinase activity of TTBK2 is required for cilium formation and TTBK2 has been shown to phosphorylate CEP164, the relevant physiological target during ciliogenesis has not been unambiguously identified (Cajanek et al, 2014). Similarly, the kinase activity of MARK4 is also required for ciliogenesis, and the interaction between MARK4 and ODF2, a putative substrate, is needed to promote the dissociation of the CCP110 and CEP97 proteins from the centriole (Kuhns et al, 2013; reviewed in Kim and Dynlacht, 2013).
centrosome:C2CD2:distal appendage proteins:TTBK2:MARK4 => basal body + CCP110 + CEP97
Location: cytosol
Where:
  basal body = complex of TTBK2, SCLT1, MARK4, Cep164, C2CD3, FBF1, centrosome without CEP164, CCP110 or CEP97, CEP89, CEP83
  centrosome without CEP164, CCP110 or CEP97 = complex of ALMS1, Cep290, Cep57, SSNA1, NINL, DYNLL1, PCM1, CEP250, NEK2, PRKACA, TUBA1A, TUBB4A, DCTN3, TUBA4A, TUBG1, Cep152, OFD1, TUBB4B, FOP (CEP43), YWHAG, Cep192, Cep78, CDK5RAP2, SFI1, AKAP9, Cep72, CSNK1E, NDE1, CPAP, Cep76, PCNT, Cep41, DYNC1I2, CSNK1D, SDCCAG8, Cep63, Cep131, NEDD1, Clasp1, CDK1, PLK4, PRKAR2B, ODF2, Cep135, CEP162, DCTN1-2, CETN2, PLK1, MAPRE1, CKAP5, YWHAE, TUBB, DCTN2, HSP90AA1(2-732), KIF24, HAUS complex, ACTR1A, DYNC1H1, CNTRL, PPP2R1A, IQCB1, PAFAH1B1, Cep70
Evidence (PubMed): 21620453, 23400999, 24982133, 18694559, 23141541, 23747070, 17719545, 24053599, 24469809
Followed by: step 6

6. Recruitment of transition zone proteins
The transition zone is a protein-rich zone at the base of the cilium that forms after maturation of the mother centriole and prior to or concurrent with the initiation of intraflagellar transport (IFT) (reviewed in Benzing and Schermer, 2011; Reiter et al, 2012). The transition zone consists of a growing number of proteins and protein complexes, many of whose genes are associated with ciliopathies such as nephronophthisis, Meckel-Gruber syndrome and Joubert's syndrome (Reiter et al, 2006; Hu et al, 2010; Sang et al, 2011; Williams et al, 2011; Garcia-Gonzalo et al, 2011; Chih et al, 2012; reviewed in Reiter et al, 2012). In conjunction with SEPT2, which was recently shown to form a septin ring diffusion barrier at the base of the cilium, the transition zone and its resident proteins contribute to protein sorting and ciliary membrane composition and act as a ciliary gate (Hu et al, 2010; Williams et al, 2011; Garcia-Gonzalo et al, 2011; Chih et al, 2012; reviewed in Reiter et al, 2012).
Tectonic-like complex + basal body + NPHP complex => basal body:transition zone proteins
Location: cytosol
Activators (+): SEPT2 (SEPTIN2)
Where:
  Tectonic-like complex = complex of TCTN1, AHI1, MKS1, TCTN3, B9D2, TMEM67, TCTN2, B9D1, TMEM216, CC2D2A
  NPHP complex = complex of RPGRIP1L, NPHP4, NPHP1
  basal body:transition zone proteins = complex of Tectonic-like complex, basal body, NPHP complex
Evidence (PubMed): 21725307, 16357211, 21792235, 21422230, 22653444, 21565611, 20558667, 22179047
Followed by: step 8

7. RAB11A:GTP-containing Golgi vesicles recruit RAB3IP
The RAB8 guanine nucleotide exchange factor RAB3IP/RABIN8 is recruited to vesicles through interaction with membrane-tethered RAB11:GTP (Westlake et al, 2011; Knodler et al, 2010). Recruitment of RAB3IP may also depend on the TRAPPCII complex, a multiprotein complex with roles in vesicular trafficking (Westlake et al, 2011; reviewed in Sacher et al, 2008). RAB3IP is required for RAB8A to localize to the cilium, and depletion of RAB3IP compromises cilia formation (Nachury et al, 2007; Loktev et al, 2008). GTP-bound RAB8A may promote ciliogenesis by promoting the traffic of post-Golgi vesicles to the base of the cilium (Nachury et al, 2007; Westlake et al, 2011; Feng et al, 2012; reviewed in Reiter et al, 2012)
RAB3IP [cytosol] + RAB11A:GTP:Golgi derived vesicle [Golgi-associated vesicle membrane] => RAB3IP:RAB11A:GTP:Golgi-derived vesicle [Golgi-associated vesicle membrane]
Where:
  RAB11A:GTP:Golgi derived vesicle = complex of RAB11A:GTP, Golgi-derived vesicle
  RAB11A:GTP = complex of GTP, RAB11A
  RAB3IP:RAB11A:GTP:Golgi-derived vesicle = complex of RAB3IP, RAB11A:GTP:Golgi derived vesicle
Evidence (PubMed): 21273506, 18801063, 19081074, 22433857, 20308558, 17574030, 22653444
Followed by: step 8

8. CEP164 recruits RAB3IP-carrying Golgi-derived vesicles to the basal body
The distal appendage protein CEP164 interacts with RAB3IP, and in this way recruits Golgi-derived vesicles to the basal body to initiate ciliary membrane biogenesis (Schmidt et al, 2012; Westlake et al, 2011; Rohatgi and Snell, 2010). RAB3IP recruitment to the distal appendages of centrioles promotes the appropriate localization and activation of RAB8A (Nachury et al, 2007; Yoshimura et al, 2007; Westlake et al, 2011; Schmidt et al, 2012).
basal body:transition zone proteins [cytosol] + RAB3IP:RAB11A:GTP:Golgi-derived vesicle [Golgi-associated vesicle membrane] => basal body:transition zone proteins:RAB3IP:RAB11A:GTP:Golgi-derived vesicle [cytosol]
Where:
  basal body:transition zone proteins:RAB3IP:RAB11A:GTP:Golgi-derived vesicle = complex of basal body:transition zone proteins, RAB3IP:RAB11A:GTP:Golgi-derived vesicle
Evidence (PubMed): 21273506, 20399632, 17574030, 17646400, 23253480

9. RAB3IP stimulates nucleotide exchange on RAB8A
RAB3IP is a GEF for RAB8A, the only RAB GTPase localized in the cilium. GTP-bound RAB8A may play a role in recruiting vesicles from the Golgi to the ciliary base and is required for cilia formation (Nachury et al, 2007; Yoshimura et al, 2007; reviewed in Reiter et al, 2012).
GTP + RAB8A:GDP => GDP + RAB8A:GTP
Location: cytosol
Catalysed by: basal body:transition zone proteins:RAB3IP:RAB11A:GTP:Golgi-derived vesicle, guanyl-nucleotide exchange factor activity (active unit: RAB3IP)
Where:
  RAB8A:GDP = complex of GDP, RAB8A
  RAB8A:GTP = complex of GTP, RAB8A
Evidence (PubMed): 17574030, 17646400, 22653444

Members (97): ACTR1A, AHI1, AKAP9, ALMS1, B9D1, B9D2, C2CD3, CC2D2A, CCP110, CDK1, CDK5RAP2, CEP131, CEP135, CEP152, CEP162, CEP164, CEP192, CEP250, CEP290, CEP41, CEP43, CEP57, CEP63, CEP70, CEP72, CEP76, CEP78, CEP83, CEP89, CEP97, CETN2, CKAP5, CLASP1, CNTRL, CPAP, CSNK1D, CSNK1E, DCTN1, DCTN2, DCTN3, DYNC1H1, DYNC1I2, DYNLL1, FBF1, HAUS1, HAUS2, HAUS3, HAUS4, HAUS5, HAUS6, HAUS7, HAUS8, HSP90AA1, IQCB1, KIF24, MAPRE1, MARK4, MKS1, NDE1, NEDD1, NEK2, NINL, NPHP1, NPHP4, ODF2, OFD1, PAFAH1B1, PCM1, PCNT, PLK1, PLK4, PPP2R1A, PRKACA, PRKAR2B, RAB11A, RAB3IP, RAB8A, RPGRIP1L, SCLT1, SDCCAG8, SEPTIN2, SFI1, SSNA1, TCTN1, TCTN2, TCTN3, TMEM216, TMEM67, TTBK2, TUBA1A, TUBA4A, TUBB, TUBB4A, TUBB4B, TUBG1, YWHAE, YWHAG